Relations of Homo sapiens MRS2 in Comparative Toxicogenomics Database, through Pathway Commons
This database curates links between chemicals and genes. Its gene-to-gene pairs are inferred by rule, often only because both genes are linked to the same chemical, so the cited papers may not show a direct effect.

MRS2 has its expression controlled by NOG [PMID 27188386].
MRS2 is affected by Lactic Acid [PMID 30851411]; copper(II) sulfate [PMID 19549813]; cyclosporin A [PMID 25562108]; dorsomorphin [PMID 27188386]; doxorubicin [PMID 29803840]; isotretinoin [PMID 20436886]; menadione [PMID 20044591]; mercury dichloride [PMID 27188386]; nickel dichloride [PMID 17312168]; ozone [PMID 35430440]; paracetamol [PMID 25704631]; phenylmercury acetate [PMID 26272509, 27188386]; temozolomide [PMID 31758290]; valproic acid [PMID 23179753, 24383497, 24935251, 25979313, 26272509, 27188386 and 1 more].